Reaction: NADP+ + KPR <-> Enzyme-ligand complex (SABIO-RK)

Escherichia coli: enzyme, panE (P0A9J4). Source: Crystal structure of Escherichia coli ketopantoate reductase in a ternary complex with NADP+ and pantoate bound: substrate recognition, conformational change, and cooperativity (PMID 17229734).
  KPR + NADP+ => Enzyme-ligand complex; Kd(NADP+) 2.8e-06 ± 1.3e-06 M
  NADP+ + KPR => Enzyme-ligand complex
  KPR + NADP+ => Enzyme-ligand complex